A compound

## Properties
* Formula: C11H21N3O6
* Exact mass: 291.1430
* Mol weight: 291.30

## Reactions
* C20914 + L-Threonine <=> this compound (R10888)
* this compound <=> C20916 (R10889)

## Pathways
* Monobactam biosynthesis (map00261)
* Biosynthesis of secondary metabolites (map01110)

Name of this compound: C20915
KEGG compound C20915
Also called: Tabtoxin biosynthesis intermediate 5

## Cross-references
* PubChem: 254741378
* ChEBI: 144402
